Organism: Mus musculus

Receptors in cell-cell communication lists:
- Acvr2b (Activin receptor type-2B): listed by Baccin 2020, Cain 2020, CellTalkDB, ConnectomeDB2025, LIANA mouse consensus, NicheNet v1, OmniPath ligrecextra; stimulation; Cytokine; ecm ligand; curators' verdict: not expressed; PMID 11952836, 32196115
- Acvr2a (Activin receptor type-2A): listed by CellTalkDB, ConnectomeDB2025, LIANA mouse consensus, NicheNet v1, OmniPath ligrecextra; predicted; PMID 11952836, 32196115
- Acvr1b (Activin receptor type-1B): listed by CellTalkDB, LIANA mouse consensus, NicheNet v1, OmniPath ligrecextra; predicted; PMID 11952836, 32196115
- Acvr1c (Activin receptor type-1C): listed by NicheNet v1; predicted
- Bmp15 (Bone morphogenetic protein 15): listed by OmniPath ligrecextra; inhibition
- Bmp2 (Bone morphogenetic protein 2): listed by OmniPath ligrecextra; inhibition
- Bmp4 (Bone morphogenetic protein 4): listed by OmniPath ligrecextra; inhibition
- Bmp5 (Bone morphogenetic protein 5): listed by OmniPath ligrecextra; inhibition
- Bmp6 (Bone morphogenetic protein 6): listed by OmniPath ligrecextra; inhibition
- Bmp7 (Bone morphogenetic protein 7): listed by OmniPath ligrecextra; inhibition
- Bmp8a (Bone morphogenetic protein 8A): listed by OmniPath ligrecextra; inhibition
- Gdf1 (Embryonic growth/differentiation factor 1): listed by OmniPath ligrecextra; inhibition
- Gdf3 (Growth/differentiation factor 3): listed by OmniPath ligrecextra; inhibition
- Gdf5 (Growth/differentiation factor 5): listed by OmniPath ligrecextra; inhibition
- Gdf6 (Growth/differentiation factor 6): listed by OmniPath ligrecextra; inhibition
- Gdf7 (Growth/differentiation factor 7): listed by OmniPath ligrecextra; inhibition
- Nodal (Nodal): listed by OmniPath ligrecextra; inhibition
- Q91YU7: listed by OmniPath ligrecextra; inhibition
- Tgfb1 (Transforming growth factor beta-1 proprotein): listed by OmniPath ligrecextra; inhibition
- Tgfb2 (Transforming growth factor beta-2 proprotein): listed by OmniPath ligrecextra; inhibition

Ligand: Lefty2
Protein name: Left-right determination factor 2